Automatic matches of the figure's words to Homo sapiens gene names (unchecked): GRB2, GAB1, CCND1

Caption: A proposed schematic model: CRISPR/Cas9-mediated knockout of SHP2 inhibits breast cancer proliferation by regulating Cyclin D1 stability via the PI3K/AKT/GSK3β signaling pathway.
Paper: SHP2 promotes proliferation of breast cancer cells through regulating Cyclin D1 stability via the PI3K/AKT/GSK3β signaling pathway. Yue Yuan, et al. Cancer Biol Med. 2020 Aug 15;17(3):707-725. PMC7476086, F8
Pathway figure: Proposed schematic model: CRISPR/Cas9-mediated knockout of SHP2 inhibits breast cancer proliferation by regulating Cyclin D1 stability via the PI3K/AKT/GSK3B signaling pathway
